RHEA:53544: 7-hydroxymethyl chlorophyll a reductase

Enzyme classification: EC 1.17.7.2, 7-hydroxymethyl chlorophyll a reductase
Equation: chlorophyll a + 2 oxidized [2Fe-2S]-[ferredoxin] + H2O = 7(1)-hydroxychlorophyll a + 2 reduced [2Fe-2S]-[ferredoxin] + 2 H(+)
Left side:
- chlorophyll a [chlorophyll a(1−)]: CHEBI:58416; formula C55H71MgN4O5, charge -1; SMILES C=Cc1c(C)c2n3c1C=C1C(C)=C(CC)C4=[N+]1[Mg-2]31n3c(c(C)c5c3=C(C3=[N+]1C(=C2)[C@@H](C)[C@@H]3CCC(=O)OC/C=C(\C)CCC[C@H](C)CCC[C@H](C)CCCC(C)C)[C-](C(=O)OC)C5=O)=C4
- H2O [water]: CHEBI:15377; formula H2O, charge 0; SMILES O
- 2 x oxidized [2Fe-2S]-[ferredoxin]: GENERIC:10000; reactive part [2Fe-2S](2+) (CHEBI:33737)
Right side:
- 7(1)-hydroxychlorophyll a [71-hydroxychlorophyll a(1−)]: CHEBI:83377; formula C55H71MgN4O6, charge -1; SMILES C=Cc1c(C)c2n3c1=CC1=[N+]4C(=Cc5c(C)c6c7n5[Mg-2]34[N+]3=C(C=2)[C@@H](C)[C@H](CCC(=O)OC/C=C(\C)CCC[C@H](C)CCC[C@H](C)CCCC(C)C)C3=C7[C-](C(=O)OC)C6=O)C(CC)=C1CO
- 2 x reduced [2Fe-2S]-[ferredoxin]: GENERIC:10001; reactive part [2Fe-2S](1+) (CHEBI:33738)
- 2 x H(+) [hydron]: CHEBI:15378; formula H, charge 1; SMILES [H+]
Reaction SMILES (left to right): C=CC1=C2/C=C3/C(C)=C(CC)C4=[N+]3[Mg-2]35N2C(=C1C)/C=C1/[C@@H](C)[C@H](CCC(=O)OC/C=C(\C)CCC[C@H](C)CCC[C@H](C)CCCC(C)C)C(=[N+]13)C1=C2/C(=C(C)\C(=C\4)N25)C(=O)[C-]1C(=O)OC.S1[Fe+]S[Fe+]1.S1[Fe+]S[Fe+]1.[H]O[H]>>C=CC1=C(C)/C2=C/C3=[N+]4C(=C5C6=C(C(=O)[C-]5C(=O)OC)/C(C)=C5/C=C7/C(CC)=C(CO)C8=[N+]7[Mg-2]4(N65)N2/C1=C\8)[C@@H](CCC(=O)OC/C=C(\C)CCC[C@H](C)CCC[C@H](C)CCCC(C)C)[C@@H]3C.S1[Fe]S[Fe+]1.S1[Fe]S[Fe+]1.[H+].[H+]
Status: approved, chemically balanced.
Gene Ontology function: GO:0090415 7-hydroxymethyl chlorophyll a reductase activity
Cross-references: MetaCyc RXN-7679; KEGG R09071

Enzymes curated in Swiss-Prot (2 proteins, 2 organisms):
- Arabidopsis thaliana (Mouse-ear cress): HCAR, 7-hydroxymethyl chlorophyll a reductase, chloroplastic (Q8GS60; experimental; PMID:21934147)
- Oryza sativa subsp. japonica (Rice): HCAR, 7-hydroxymethyl chlorophyll a reductase, chloroplastic (Q7XTG7; by similarity)

Literature: PMID:21934147
